A compound

## Properties
* Formula: C22H32O2
* Exact mass: 328.2402
* Mol weight: 328.4883

This compound is 6alpha-Methylprogesterone.
KEGG compound C14586
Also called: 6alpha-Methylpregn-4-ene-3,20-dione

## Cross-references
* CAS: 903-71-9
* PubChem: 17395586
* ChEBI: 34476
* NIKKAJI: J67.000F
